The Uncharacterized YjeO/YgiZ (YjeO/YgiZ) Family (TC 9.B.444)

Transporter Classification Database family. Class 9: Incompletely Characterized Transport Systems; subclass 9.B: Putative transport proteins.

The Uncharacterized YjeO/YgiZ (YjeO/YgiZ) Family These two proteins (YjeO and YgiZ) are members of the YjeO family as well as the DUF2645 family. They are small (~ 100 - 110 aa) proteins with 3 TMSs in a 1 + 2 TMS arrangement. The ygiZ gene is induced upon exposure of E. coli to external Ca2+ (Zhu et al. 2022).